N-cinnamoyl-1-acetoxymethyl-2-amino-1-hydroxycyclohexx-5-en-4-one
Drosophila melanogaster, Comparative Toxicogenomics Database, MeSH C582841

Effects on cell and tissue processes:
- N-cinnamoyl-1-acetoxymethyl-2-amino-1-hydroxycyclohexx-5-en-4-one inhibits the reaction [Rotenone results in increased membrane lipid catabolic process], in Brain (PMID 36410467)
